LncRNAs and circRNAs in the PD-1/PD-L1 pathway in cancer immunotherapy
The role of lncRNAs and circRNAs in the PD-1/PD-L1 pathway in cancer immunotherapy. Wenxiao Jiang, et al. Mol Cancer. 2021;20:116. PMC8424797, F1

Several factors regulate the PD-1/PD-L1 pathway

Candidate Homo sapiens genes, from OCR of the figure and alias matching: FOXO1, IRF9, CD4
